L-Fuculose1-phosphate (cpd00806) in ModelSEED biochemistry

formula C6H11O8P, charge -2, mass 243.0; SMILES C[C@H](O)[C@@H](O)[C@@H](O)C(=O)COP(=O)([O-])[O-]; InChIKey KNYGWWDTPGSEPD-LFRDXLMFSA-L

Synonyms: 6-deoxy-1-O-phosphonato-L-tagatose; 6-deoxy-L-lyxo-hex-2-ulose 1-phosphate; 6-deoxy-L-tagatose 1-phosphate; L-Fuculose 1-phosphate; L-fuculose 1-phosphate; L-fuculose 1-phosphate dianio; L-fuculose-1-P; L-fuculose-1-phosphate

KEGG C01099; MetaCyc FUCULOSE-1P; ChEBI 57846; BiGG fc1p

Formed in:
- ATP + L-Fuculose <=> ADP + H+ + L-Fuculose1-phosphate (rxn02319, EC 2.7.1.51)
- L-Fuculose1-phosphate [inside] <=> L-Fuculose1-phosphate [outside] (rxn33774)
Consumed in:
- L-Fuculose1-phosphate <=> Glycerone-phosphate + L-Lactaldehyde (rxn01620, EC 4.1.2.17)
- L-Fuculose1-phosphate + PD00444 <=> CPLX0-7650 (rxn28702)
- UTP + H+ + L-Fuculose1-phosphate <=> PPi + UDP-fucose (rxn35667, EC 2.7.7.64)